A compound

Properties:
* Formula: C10H14N5O7P
* Exact mass: 347.0631
* Mol weight: 347.2212

This compound is 7-alpha-D-Ribosyladenine 5'-phosphate.
KEGG compound C04378

Cross-references:
* PubChem: 7019
* ChEBI: 2285
* NIKKAJI: J2.750.322E
